Data on one enzyme class from the literature (BRENDA) (part 3 of 3)
Reaction: Hydrolysis of proteins with broad specificity, and of Bz-Arg-OEt > Ac-Tyr-OEt. Does not hydrolyse peptide amides
Substrates and products in Aspergillus sulphureus: specificity overview [Danno 1973a]; Oxidized insulin B-chain + H2O -> Hydrolyzed oxidized insulin B-chain [Danno 1973a]
Inhibitors (-) in Aspergillus sulphureus: ethanol (reversible inhibition) [Danno 1973b]; methanol (inhibition of esterolytic activity) [Danno 1973b]; n-butanol (inhibition of esterolytic activity) [Danno 1973b]; n-Propanol (inhibition of esterolytic activity) [Danno 1973b]
Localisation in Aspergillus sulphureus: extracellular [Turkova 1972a]
pH range in Aspergillus sulphureus: 7-10 [Turkova 1972a]
Substrates and products in Aspergillus tamarii: azocasein + H2O -> ? [Soares da Silva 2018]
KM in Aspergillus tamarii: thermodynamic and kinetic studies, simultaneous occurrence of a reversible equilibrium of enzyme unfolding, which is pushed to the right by a temperature increase, estimation of the activation energy of the hydrolysis reaction catalyzed by crude extract and purified protease as well as the respective standard enthalpy variations of reversible enzyme unfolding, overview [Soares da Silva 2018]
pH optimum in Aspergillus tamarii: 7.2 (assay at) [Soares da Silva 2018]
Temperature optimum in Aspergillus tamarii: 28 °C (assay at) [Soares da Silva 2018]
Thermal stability in Aspergillus tamarii: 50-80 °C (when temperature is raised from 50°C to 80°C in activity assays, the specific rate constant of crude proteolytic extract thermoinactivation increases from 0.0072 to 0.0378 per min, while that of purified protease from 0.0099 to 0.0235 per min. These values, corresponding to half-life decreases from 96.3 to 18.3 min and from 70.0 to 29.5 min, respectively, allow to estimate the activation energy, enthalpy, entropy, and Gibbs free energy of thermoinactivation, overview) [Soares da Silva 2018]
Purification in Aspergillus tamarii: native enzyme by anion exchange chromatography [Soares da Silva 2018]
Inhibitors (-) in Aspergillus sp.: EDTA (complete inhibition) [Nehra 2004]; not inhibitory: commercial detergents such as Vim and Avis [Nehra 2004]; Phenylmethyl sulfonylfluoride (complete inhibition) [Nehra 2004]
pH optimum in Aspergillus sp.: 8.5 [Nehra 2004]
Temperature optimum in Aspergillus sp.: 50 °C [Nehra 2004]
Application in Aspergillus sp.: detergent (enzyme is highly compatible with commercial detergents such as Vim and Avis and may find application in laundry detergents) [Nehra 2004]
Substrates and products in Aspergillus ochraceus: casein + H2O -> hydrolyzed casein [Toepfer 1974]; Fibrin + H2O -> Hydrolyzed fibrin [Toepfer 1974]; Gelatin + H2O -> Hydrolyzed gelatin [Toepfer 1974]; Hemoglobin + H2O -> Hydrolyzed hemoglobin [Toepfer 1974]
Source tissue in Aspergillus ochraceus: culture medium [Toepfer 1974]
Substrates and products in Aspergillus oryzae CH93: azocasein + H2O -> ? [Salihi 2017]; Bovine serum albumin + H2O -> ? [Salihi 2017]; casein + H2O -> ? (best substrate) [Salihi 2017]; Gelatin + H2O -> ? (low activity) [Salihi 2017]; N-acetyl-L-tyrosine ethylester + H2O -> ? (low activity) [Salihi 2017]
Substrates and products in Bacillus licheniformis A10: azocasein + H2O -> ? (97% activity compared to casein) [Yilmaz 2016]; Bovine serum albumin + H2O -> ? (18% activity compared to casein) [Yilmaz 2016]; casein + H2O -> ? (the enzyme has a high affinity for the casein, best substrate) [Yilmaz 2016]; Gelatin + H2O -> ? (28% activity compared to casein) [Yilmaz 2016]; Hemoglobin + H2O -> ? (60% activity compared to casein) [Yilmaz 2016]
Substrates and products in Aspergillus sojae GIM3.33: Ala-Ala-Pro-Arg-4-nitroanilide + H2O -> Ala-Ala-Pro-Arg + 4-nitroaniline (very low activity of 3.3% compared to Ala-Ala-Pro-Phe-4-nitroanilide) [Ke 2018]; Ala-Ala-Pro-Asn-4-nitroanilide + H2O -> Ala-Ala-Pro-Asn + 4-nitroaniline (very low activity of 1.1% compared to Ala-Ala-Pro-Phe-4-nitroanilide) [Ke 2018]; Ala-Ala-Pro-Phe-4-nitroanilide + H2O -> Ala-Ala-Pro-Phe + 4-nitroaniline [Ke 2018]; Bovine serum albumin + H2O -> ? [Ke 2018]; the recombinan enzyme shows a broad substrate specificity for natural proteins (e.g. soy proteins) and synthetic peptide substrates, and prefers substrates at P1 position with large hydrophobic side-chain groups. Ala-Ala-Pro-Glu-4-nitroanilide and glutin are a poor substrate [Ke 2018]
Substrates and products in Aspergillus oryzae EI212: casein + H2O -> hydrolyzed casein [Kundu 1975]; Gelatin + H2O -> Hydrolyzed gelatin [Kundu 1975]; Hemoglobin + H2O -> Hydrolyzed hemoglobin [Kundu 1975]

Substrates and products in Aspergillus terreus gr.: Bovine serum albumin + H2O -> ? [Niyonzima 2015]; casein + H2O -> ? (best substrate) [Niyonzima 2015]; Gelatin + H2O -> ? (the active enzyme degrades the copolymerized gelatin with high activity) [Niyonzima 2015]; hen egg albumin + H2O -> ? [Niyonzima 2015]
Substrates and products in Aspergillus fischeri ATCC 1020 / Aspergillus fischeri CBS 544.65 / Aspergillus fischeri DSM 3700 / Aspergillus fischeri FGSC A1164 / Aspergillus fischeri JCM 1740 / Aspergillus fischeri WB 181: casein + H2O -> ? [Ida 2017]; Collagen + H2O -> ? [Ida 2017]; the enzyme performs well in removing an egg protein stain when supplemented into a commercial powder detergent [Ida 2017]
Substrates and products in Aspergillus oryzae NRRL 2160: 4-nitrophenyl acetate + H2O -> 4-nitrophenol + acetate [Klapper 1973]; casein + H2O -> hydrolyzed casein [Klapper 1973]
Substrates and products in Aspergillus sojae NTU-163: Hemoglobin + H2O -> Hydrolyzed hemoglobin (alpha-chain) [Lai 1972]; specificity overview [Lai 1972]
Substrates and products in Aspergillus oryzae U152: casein + H2O -> hydrolyzed casein [Samarntarn 1999]; defatted soybean complex medium + H2O -> ? (increase in production by adding lactose, casitone or casein, even glucose, starch, sucrose, maltose, or arabinose) [Samarntarn 1999]
Application in Aspergillus foetidus: industry (optimization of protease production in fermentation medium with optimal salt, nitrogen and carbon concentrations) [Babu 2006]
Substrates and products in Aspergillus oryzae RIB 40: casein + H2O -> hydrolyzed casein [Guo 2008]
Substrates and products in Aspergillus oryzae ATCC 16168: solid cereal substrates [te Biesebeke 2006]
Substrates and products in Aspergillus oryzae AWT20: casein + H2O -> hydrolyzed casein (active centre of the enzyme contains serine residues) [Sharma 2006]
Substrates and products in Aspergillus flavus MTCC 9952: casein + H2O -> ? (artificial substrate) [Yadav 2011]
Natural substrates and products in Aspergillus fumigatus DELTAakuBKU80: secreted Aspergillus fumigatus protease Alp1 degrades human complement proteins in culture supernatant C3, C4, C5, and C1q as well as immunoglobulin G. C4 is completely degraded. Degradation of C5 and C1q is also observed but is less prominent [Behnsen 2010]
Substrates and products in Aspergillus tamarii URM4634: azocasein + H2O -> ? [Soares da Silva 2018]
Substrates and products in Aspergillus niger WA 2017: casein + H2O -> ? [Abdel Wahab 2018]

Enzyme: EC 3.4.21.63: Oryzin.
Protein in Aspergillus sulphureus: studied in [Turkova 1972a, Danno 1973a, Danno 1973b]
Protein in Aspergillus tamarii: isolated from the soil of Caatinga, in Caninde de Sao Francisco, SE, Brazil [Soares da Silva 2018]
Names used in Aspergillus tamarii: Alkaline protease [Soares da Silva 2018]
Protein in Aspergillus sp.: induced by growth on modified Reeses medium with 0.5% casein, 0.25% glucose and 0.05% yeast extract, pH 8.5 [Nehra 2004]
Protein in Aspergillus ochraceus: studied in [Toepfer 1974]
Protein in Aspergillus oryzae CH93: isolated from soil sample from Charm-Shahr of Mashhad located in the countryside of Mashhad-Iran [Salihi 2017]
Protein in Bacillus licheniformis A10: originally isolated from Erzurum Ilica hot springs [Yilmaz 2016]
Protein in Aspergillus sojae GIM3.33: A0A386IRJ1 [Ke 2018]
Protein in Aspergillus oryzae EI212: EI212 [Kundu 1975]
Protein in Aspergillus fischeri ATCC 1020 / Aspergillus fischeri CBS 544.65 / Aspergillus fischeri DSM 3700 / Aspergillus fischeri FGSC A1164 / Aspergillus fischeri JCM 1740 / Aspergillus fischeri WB 181: NFIA_035730 (A1CZ35) (i.e. Neosartorya fischeri or Aspergillus fischerianus) [Ida 2017]
Protein in Aspergillus oryzae NRRL 2160: NRRL 2160 [Klapper 1973]
Protein in Aspergillus sojae NTU-163: NTU-163 [Lai 1972]
Protein in Aspergillus oryzae U152: studied in [Samarntarn 1999]
Protein in Aspergillus foetidus: studied in [Babu 2006]
Names used in Aspergillus foetidus: Alkaline protease [Babu 2006]
Protein in Aspergillus oryzae RIB 40: alp1 (P12547) (strain Y2942) [Guo 2008]; alp1 (P12547) [Morya 2012]
Protein in Aspergillus oryzae ATCC 16168: strain ATCC16168 [te Biesebeke 2006]
Protein in Aspergillus oryzae AWT20: studied in [Sharma 2006]
Protein in Aspergillus flavus MTCC 9952: studied in [Yadav 2011]
Protein in Aspergillus fumigatus DELTAakuBKU80: studied in [Behnsen 2010]
Protein in Aspergillus tamarii URM4634: isolated from the soil of Caatinga, in Caninde de Sao Francisco, SE, Brazil [Soares da Silva 2018]
Protein in Aspergillus niger WA 2017: studied in [Abdel Wahab 2018]
Protein in Aspergillus foetidus NCIM637: studied in [Babu 2006]
Protein in Aspergillus clavatus ATCC 1007 / CBS 513.65 / DSM 816 / NCTC 3887 / NRRL 1: alp1 (A1CIA7) [Morya 2012]
Protein in Aspergillus flavus ATCC 200026 / FGSC A1120 / NRRL 3357 / JCM 12722 / SRRC 167: alp1 (B8N106) [Morya 2012]
Protein in Aspergillus nidulans PW1: gene prtA [Castro-Ochoa 2013]
Protein in Aspergillus oryzae 3.042: studied in [Gao 2019]

References:
[Turkova 1972a] Turkova, J.; Mikes, O.; Hayashi, K.; Danno, G.; Polgar, L. Alkaline proteinases of the genus Aspergillus (1972), Biochim. Biophys. Acta, 257, 257-263.
[Danno 1973a] Danno, G.; Natake, M. Substrate specificity of alkaline proteinases from Aspergillus sydowi and Aspergillus sulphureus (1973), Agric. Biol. Chem., 37, 1493-1496.
[Kundu 1975] Kundu, A.K.; Manna, S. Purification and characterization of extracellular proteinases of Aspergillus oryzae (1975), Appl. Microbiol., 30, 507-513.
[Klapper 1973] Klapper, B.F.; Jameson, D.M.; Mayer, R.M. The purification and properties of an extracellular protease from Aspergillus oryzae NRRL 2160 (1973), Biochim. Biophys. Acta, 304, 505-512.
[Danno 1973b] Danno, G. Inhibitory effect of alcohols on esterolytic activity of proteinase from Aspergillus Sulphureus (1973), Agric. Biol. Chem., 37, 445-446.
[Toepfer 1974] Toepfer, H.; Piesche, K. Characterization of alkaline protease from Aspergillus ochraceus (1974), Folia Haematol. Int. Mag. Klin. Morphol. Blutforsch., 101, 91-98.
[Lai 1972] Lai, T.S.; Chang, Y.K. Isolation, purification, and substrate specificity of the alkaline proteinase of Aspergillus sojae (1972), J. Chin. Biochem. Soc., 1, 61-71.
[Samarntarn 1999] Samarntarn, W.; Cheevadhanarak, S.; Tanticharoen, M. Production of alkaline protease by a genetically engineered Aspergillus oryzae U1521 (1999), J. Gen. Appl. Microbiol., 45, 99-103.
[Nehra 2004] Nehra, K.S.; Singh, A.; Sharma, J.; Kumar, R.; Dhillon, S. Production and characterization of alkaline protease from Aspergillus sp. and its compatibility with commercial detergents (2004), Asian J. Microbiol. Biotechnol. Environ. Sci., 6, 67-72.
[te Biesebeke 2006] te Biesebeke, R.; Boussier, A.; van Biezen, N.; Braaksma, M.; van den Hondel, C.A.; de Vos, W.M.; Punt, P.J. Expression of Aspergillus hemoglobin domain activities in Aspergillus oryzae grown on solid substrates improves growth rate and enzyme production (2006), Biotechnol. J., 1, 822-827.
[Babu 2006] Babu, I.S.; Srinubabu, G.; Kumar, N.K.; Kumari, K.S.; Yugandhar, M.N.; Raju, C.A. Response surface optimization of critical medium components for the production of alkaline protease by Aspergillus foetidus (2006), Int. J. Chem. Sci., 4, 951-958.
[Sharma 2006] Sharma, J.; Singh, A.; Kumar, R.; Mittal, A. Partial purification of an alkaline protease from a new strain of Aspergillus oryzae AWT 20 and its enhanced stabilization in entrapped Ca-alginate beads (2006), Internet J. Microbiol., 2, 0000.
[Guo 2008] Guo, J.P.; Ma, Y. High-level expression, purification and characterization of recombinant Aspergillus oryzae alkaline protease in Pichia pastoris (2008), Protein Expr. Purif., 58, 301-308.
[Yadav 2011] Yadav, S.; Bisht, D.; Shikh, S.; Darmwal, N. Oxidant and solvent stable alkaline protease from Aspergillus flavus and its characterization (2011), Afr. J. Biotechnol., 10, 8630-8640.
[Morya 2012] Morya, V.; Yadav, S.; Kim, E.; Yadav, D. In silico characterization of alkaline proteases from different species of Aspergillus (2012), Appl. Biochem. Biotechnol., 166, 243-257.
[Behnsen 2010] Behnsen, J.; Lessing, F.; Schindler, S.; Wartenberg, D.; Jacobsen, I.D.; Thoen, M.; Zipfel, P.F.; Brakhage, A.A. Secreted Aspergillus fumigatus protease Alp1 degrades human complement proteins C3, C4, and C5 (2010), Infect. Immun., 78, 3585-3594.
[Castro-Ochoa 2013] Castro-Ochoa, D.; Pena-Montes, C.; Farres, A. Evaluation of strategies to improve the production of alkaline protease PrtA from Aspergillus nidulans (2013), Appl. Biochem. Biotechnol., 169, 1672-1682.
[Niyonzima 2015] Niyonzima, F.N.; More, S.S. Purification and characterization of detergent-compatible protease from Aspergillus terreus gr (2015), 3 Biotech, 5, 61-70 .
[Soares da Silva 2018] Soares da Silva, O.; Lira de Oliveira, R.; de Carvalho Silva, J.; Converti, A.; Souza Porto, T. Thermodynamic investigation of an alkaline protease from Aspergillus tamarii URM4634 a comparative approach between crude extract and purified enzyme (2018), Int. J. Biol. Macromol., 109, 1039-1044 .
[Abdel Wahab 2018] Abdel Wahab, W.A.; Ahmed, S.A. Response surface methodology for production, characterization and application of solvent, salt and alkali-tolerant alkaline protease from isolated fungal strain Aspergillus niger WA 2017 (2018), Int. J. Biol. Macromol., 115, 447-458 .
[Salihi 2017] Salihi, A.; Asoodeh, A.; Aliabadian, M. Production and biochemical characterization of an alkaline protease from Aspergillus oryzae CH93 (2017), Int. J. Biol. Macromol., 94, 827-835 .
[Yilmaz 2016] Yilmaz, B.; Baltaci, M.O.; Sisecioglu, M.; Adiguzel, A. Thermotolerant alkaline protease enzyme from Bacillus licheniformis A10 purification, characterization, effects of surfactants and organic solvents (2016), J. Enzyme Inhib. Med. Chem., 31, 1241-1247 .
[Gao 2019] Gao, X.; Yin, Y.; Yan, J.; Zhang, J.; Ma, H.; Zhou, C. Separation, biochemical characterization and salt-tolerant mechanisms of alkaline protease from Aspergillus oryzae (2019), J. Sci. Food. Agric., 99, 3359-3366 .
[Ida 2017] Ida, E.L.; da Silva, R.R.; de Oliveira, T.B.; Souto, T.B.; Leite, J.A.; Rodrigues, A.; Cabral, H. Biochemical properties and evaluation of washing performance in commercial detergent compatibility of two collagenolytic serine peptidases secreted by Aspergillus fischeri and Penicillium citrinum (2017), Prep. Biochem. Biotechnol., 47, 282-290 .
[Ke 2018] Ke, Y.; Yuan, X.; Li, J.; Zhou, W.; Huang, X.; Wang, T. High-level expression, purification, and enzymatic characterization of a recombinant Aspergillus sojae alkaline protease in Pichia pastoris (2018), Protein Expr. Purif., 148, 24-29 .